N-methyl-delta-3,3-dihydroindole-2,2 diketone
Homo sapiens, Comparative Toxicogenomics Database, MeSH C547344

N-methyl-delta-3,3-dihydroindole-2,2 diketone results in decreased expression of mRNA:
- ASF1B, BIRC5, BUB1B, CCNA2, CDC20, CDCA3, CDCA5, CDK1, CEP55, DLGAP5, KIF15, KIF20A, KIF2C, PLK1, RRM2, TOP2A, TPX2 (PMID 36828243)
- FOXM1 (PMID 21606178)

N-methyl-delta-3,3-dihydroindole-2,2 diketone results in decreased phosphorylation of protein:
- CDK1, MAPK1, MAPK3, PRKCA, PRKCD, RB1 (PMID 21606178)

N-methyl-delta-3,3-dihydroindole-2,2 diketone results in decreased expression of protein:
- CCNB1, CDK2, CDK6, FOXM1, MSLN (PMID 21606178)

N-methyl-delta-3,3-dihydroindole-2,2 diketone results in increased expression of protein:
- CDH1 (PMID 21606178)

Interactions in context:
- N-methyl-delta-3,3-dihydroindole-2,2 diketone inhibits the reaction [Dibutyl Phthalate results in increased expression of ASF1B mRNA] (PMID 36828243)
- N-methyl-delta-3,3-dihydroindole-2,2 diketone inhibits the reaction [Dibutyl Phthalate results in increased expression of BIRC5 mRNA] (PMID 36828243)
- N-methyl-delta-3,3-dihydroindole-2,2 diketone inhibits the reaction [Dibutyl Phthalate results in increased expression of BUB1B mRNA] (PMID 36828243)
- N-methyl-delta-3,3-dihydroindole-2,2 diketone inhibits the reaction [Dibutyl Phthalate results in increased expression of CCNA2 mRNA] (PMID 36828243)
- N-methyl-delta-3,3-dihydroindole-2,2 diketone inhibits the reaction [Dibutyl Phthalate results in increased expression of CDC20 mRNA] (PMID 36828243)
- N-methyl-delta-3,3-dihydroindole-2,2 diketone inhibits the reaction [Dibutyl Phthalate results in increased expression of CDCA3 mRNA] (PMID 36828243)
- N-methyl-delta-3,3-dihydroindole-2,2 diketone inhibits the reaction [Dibutyl Phthalate results in increased expression of CDCA5 mRNA] (PMID 36828243)
- N-methyl-delta-3,3-dihydroindole-2,2 diketone inhibits the reaction [Dibutyl Phthalate results in increased expression of CDK1 mRNA] (PMID 36828243)
- N-methyl-delta-3,3-dihydroindole-2,2 diketone inhibits the reaction [Dibutyl Phthalate results in increased expression of CEP55 mRNA] (PMID 36828243)
- N-methyl-delta-3,3-dihydroindole-2,2 diketone inhibits the reaction [Dibutyl Phthalate results in increased expression of DLGAP5 mRNA] (PMID 36828243)
- N-methyl-delta-3,3-dihydroindole-2,2 diketone inhibits the reaction [Dibutyl Phthalate results in increased expression of FOXM1 mRNA] (PMID 36828243)
- N-methyl-delta-3,3-dihydroindole-2,2 diketone inhibits the reaction [Dibutyl Phthalate results in increased expression of FOXM1 protein] (PMID 36828243)
- N-methyl-delta-3,3-dihydroindole-2,2 diketone inhibits the reaction [Dibutyl Phthalate results in increased expression of KIF15 mRNA] (PMID 36828243)
- N-methyl-delta-3,3-dihydroindole-2,2 diketone inhibits the reaction [Dibutyl Phthalate results in increased expression of KIF20A mRNA] (PMID 36828243)
- N-methyl-delta-3,3-dihydroindole-2,2 diketone inhibits the reaction [Dibutyl Phthalate results in increased expression of KIF2C mRNA] (PMID 36828243)
- N-methyl-delta-3,3-dihydroindole-2,2 diketone inhibits the reaction [Dibutyl Phthalate results in increased expression of PLK1 mRNA] (PMID 36828243)
- N-methyl-delta-3,3-dihydroindole-2,2 diketone inhibits the reaction [Dibutyl Phthalate results in increased expression of RRM2 mRNA] (PMID 36828243)
- N-methyl-delta-3,3-dihydroindole-2,2 diketone inhibits the reaction [Dibutyl Phthalate results in increased expression of TOP2A mRNA] (PMID 36828243)
- N-methyl-delta-3,3-dihydroindole-2,2 diketone inhibits the reaction [Dibutyl Phthalate results in increased expression of TPX2 mRNA] (PMID 36828243)

Effects on cell and tissue processes:
- [Dibutyl Phthalate co-treated with N-methyl-delta-3,3-dihydroindole-2,2 diketone] results in increased apoptotic process, in PC-3 Cells (PMID 36828243)
- [Dibutyl Phthalate co-treated with N-methyl-delta-3,3-dihydroindole-2,2 diketone] results in increased apoptotic process, in Prostate, Cell Line, Tumor (PMID 36828243)
- N-methyl-delta-3,3-dihydroindole-2,2 diketone results in increased apoptotic process, in PC-3 Cells (PMID 36828243)
- N-methyl-delta-3,3-dihydroindole-2,2 diketone results in increased apoptotic process, in Prostate, Cell Line, Tumor (PMID 36828243)
- N-methyl-delta-3,3-dihydroindole-2,2 diketone results in increased apoptotic process, in HL-60 Cells (PMID 25050545)
- N-methyl-delta-3,3-dihydroindole-2,2 diketone results in increased apoptotic process, in U937 Cells (PMID 25050545)
- N-methyl-delta-3,3-dihydroindole-2,2 diketone results in increased apoptotic process, in Bone Marrow Cells, Cell Line, Tumor (PMID 25050545)
- N-methyl-delta-3,3-dihydroindole-2,2 diketone inhibits the reaction [FOXM1 protein results in increased cell chemotaxis], in Prostate, Cell Line, Tumor (PMID 21606178)
- N-methyl-delta-3,3-dihydroindole-2,2 diketone results in decreased cell chemotaxis, in Prostate, Cell Line, Tumor (PMID 21606178)
- FOXM1 protein inhibits the reaction [N-methyl-delta-3,3-dihydroindole-2,2 diketone results in decreased cell population proliferation], in Prostate, Cell Line, Tumor (PMID 21606178)
- N-methyl-delta-3,3-dihydroindole-2,2 diketone inhibits the reaction [Dibutyl Phthalate results in increased cell population proliferation], in PC-3 Cells (PMID 36828243)
- N-methyl-delta-3,3-dihydroindole-2,2 diketone inhibits the reaction [Dibutyl Phthalate results in increased cell population proliferation], in Prostate, Cell Line, Tumor (PMID 36828243)
- N-methyl-delta-3,3-dihydroindole-2,2 diketone results in decreased cell population proliferation, in PC-3 Cells (PMID 36828243)
- N-methyl-delta-3,3-dihydroindole-2,2 diketone results in decreased cell population proliferation, in Prostate, Cell Line, Tumor (PMID 21606178, 36828243)
- N-methyl-delta-3,3-dihydroindole-2,2 diketone inhibits the reaction [Dibutyl Phthalate inhibits the reaction [enzalutamide results in decreased cellular metabolic process]], in Prostate, Cell Line, Tumor (PMID 36828243)
- N-methyl-delta-3,3-dihydroindole-2,2 diketone inhibits the reaction [Dibutyl Phthalate results in increased cellular metabolic process], in PC-3 Cells (PMID 36828243)
- N-methyl-delta-3,3-dihydroindole-2,2 diketone inhibits the reaction [Dibutyl Phthalate results in increased cellular metabolic process], in Prostate, Cell Line, Tumor (PMID 36828243)
- N-methyl-delta-3,3-dihydroindole-2,2 diketone promotes the reaction [Paclitaxel results in decreased cellular metabolic process], in Prostate, Cell Line, Tumor (PMID 21606178)
- N-methyl-delta-3,3-dihydroindole-2,2 diketone results in decreased cellular metabolic process, in HL-60 Cells (PMID 25050545)
- N-methyl-delta-3,3-dihydroindole-2,2 diketone results in decreased cellular metabolic process, in U937 Cells (PMID 25050545)
- N-methyl-delta-3,3-dihydroindole-2,2 diketone results in decreased cellular metabolic process, in Bone Marrow Cells, Cell Line, Tumor (PMID 25050545)
- N-methyl-delta-3,3-dihydroindole-2,2 diketone results in decreased cellular metabolic process, in PC-3 Cells (PMID 21606178)
- N-methyl-delta-3,3-dihydroindole-2,2 diketone results in decreased cellular metabolic process, in Prostate, Cell Line, Tumor (PMID 21606178)
- N-methyl-delta-3,3-dihydroindole-2,2 diketone affects mitotic cell cycle process, in PC-3 Cells (PMID 36828243)
- N-methyl-delta-3,3-dihydroindole-2,2 diketone affects mitotic cell cycle process, in Prostate, Cell Line, Tumor (PMID 36828243)
- [N-methyl-delta-3,3-dihydroindole-2,2 diketone affects mitotic cell cycle process] which results in decreased mitotic G1 phase, in PC-3 Cells (PMID 36828243)
- [N-methyl-delta-3,3-dihydroindole-2,2 diketone affects mitotic cell cycle process] which results in decreased mitotic G1 phase, in Prostate, Cell Line, Tumor (PMID 36828243)
- [N-methyl-delta-3,3-dihydroindole-2,2 diketone affects mitotic cell cycle process] which results in decreased mitotic S phase, in PC-3 Cells (PMID 36828243)
- [N-methyl-delta-3,3-dihydroindole-2,2 diketone affects mitotic cell cycle process] which results in decreased mitotic S phase, in Prostate, Cell Line, Tumor (PMID 36828243)
- N-methyl-delta-3,3-dihydroindole-2,2 diketone inhibits the reaction [[Dibutyl Phthalate affects mitotic cell cycle process] which results in increased mitotic S phase], in Prostate, Cell Line, Tumor (PMID 36828243)
